D-161 compound
Rattus norvegicus, Comparative Toxicogenomics Database, MeSH C532102

D-161 compound results in decreased activity of protein:
- Slc6a2, Slc6a3, Slc6a4 (PMID 18561912)
